Reaction: chlorophyllide a + NADP(+) = hn + NADPH
Not balanced or not checked.

The same reaction in each source database:
- ModelSEED: NADP + Chlorophyllide = NADPH + H+ + hn

Names: protochlorophyllide reductase
EC numbers: 1.3.1.33 (protochlorophyllide reductase)
Source identifiers: ModelSEED rxn42262
MetaNetX MNXR184512
